Relations of Homo sapiens MFAP3L in Comparative Toxicogenomics Database, through Pathway Commons
Gene-to-gene relations here were derived automatically, often by joining two papers through a shared chemical. They need not mean that one gene acts on the other.

MFAP3L has its expression controlled by NOG [PMID 27188386]; TGFB1 [PMID 30165855].
MFAP3L is affected by 17alpha-ethynylestradiol [PMID 18936297, 29097150]; 17beta-estradiol [PMID 19619570, 30165855]; 2,3,7,8-tetrachlorodibenzodioxine [PMID 19619570, 19933214]; FR900359 [PMID 37730182]; Lactic Acid [PMID 30851411]; N(alpha)-methyl-L-tryptophan [PMID 31054353]; Zinc deficiency [PMID 18356318]; acrylamide [PMID 32763439]; all-trans-retinoic acid [PMID 21934132]; avobenzone [PMID 31016361]; benzo[a]pyrene [PMID 27901495]; bisphenol A [PMID 25181051, 27685785, 30816183, 34947998]; cyclosporin A [PMID 22147139]; dorsomorphin [PMID 27188386]; entinostat [PMID 26272509, 27188386]; isotretinoin [PMID 20436886]; mercury dibromide [PMID 26272509, 27188386]; methylmercury chloride [PMID 23179753, 28001369]; nickel atom [PMID 23195993, 24768652, 25583101]; p-chloromercuribenzoic acid [PMID 26272509, 27188386]; panobinostat [PMID 26272509, 27188386]; phenylmercury acetate [PMID 26272509, 27188386]; potassium chromate [PMID 22714537]; sunitinib [PMID 31533062]; trichostatin A [PMID 24935251, 26272509, 27188386].
MFAP3L is affected by valproic acid [PMID 17292431, 23179753, 24383497, 24935251, 25979313, 26272509 and 3 more]; vorinostat [PMID 27188386].